Relations of Homo sapiens PWP1 in Comparative Toxicogenomics Database, through Pathway Commons

PWP1 is affected by (-)-epigallocatechin 3-gallate [PMID 22079256]; 4,4'-sulfonyldiphenol [PMID 34186270]; FR900359 [PMID 37730182]; Resveratrol [PMID 23557933]; Selenium [PMID 19244175]; Vitamin E [PMID 19244175]; all-trans-retinoic acid [PMID 33167477]; benzo[a]pyrene [PMID 27901495]; bisphenol A [PMID 34186270, 37567409]; cadmium dichloride [PMID 18560533]; chromium(6+) [PMID 28472532, 30690063]; cyclosporin A [PMID 20106945, 22147139]; dicrotophos [PMID 28302478]; diethylstilbestrol [PMID 36621641]; geraniol [PMID 27683099]; hydrogen peroxide [PMID 20044591]; ivermectin [PMID 32959892]; ochratoxin A [PMID 29098329]; paracetamol [PMID 22230336, 33387578]; potassium chromate [PMID 22079256]; potassium dichromate [PMID 11678601]; quercetin [PMID 21632981]; temozolomide [PMID 31758290]; valproic acid [PMID 17292431, 25979313].